A KEGG ortholog group

[Functional classification]
* KEGG Orthology (KO) > Brite Hierarchies > Protein families: signaling and cellular processes > Transporters
* Transporters > Major facilitator superfamily (MFS) > Drug transporters > Drug:H+ antiporter-1 (12 spanner) (DHA1) family

This ortholog is MFS transporter, DHA1 family, quinidine resistance protein 3.
KEGG ortholog K28511
Symbol: QDR3

[Genes in model organisms]
* Saccharomyces cerevisiae (budding yeast): QDR3

[Cross-references]
* COG: COG2814
* GO: 0015203 0015565 0042910
* TC: 2.A.1.2.43

[References]
* Tenreiro S et al. The yeast multidrug transporter Qdr3 (Ybr043c): localization and role as a determinant of resistance to quinidine, barban, cisplatin, and bleomycin. Biochem Biophys Res Commun 327:952-9 (2005) doi:10.1016/j.bbrc.2004.12.097
* Kapetanakis GC et al. Overlapping Roles of Yeast Transporters Aqr1, Qdr2, and Qdr3 in Amino Acid Excretion and Cross-Feeding of Lactic Acid Bacteria. Front Microbiol 12:752742 (2021) doi:10.3389/fmicb.2021.752742
